Left side:
- 3-O-{beta-D-Xyl-(1->3)-[beta-D-Gal-(1->2)]-beta-D-GlcA}-quillaic acid {beta-D-Xyl-(1->3)-beta-D-Xyl-(1->4)-alpha-L-Rha-(1->2)-[beta-D-Qui-(1->4)]-beta-D-Fuc} ester [3-O-{β-D-Xyl-(1→3)-[β-D-Gal-(1→2)]-β-D-GlcA}-quillaic acid {β-D-Xyl-(1→3)-β-D-Xyl-(1→4)-α-L-Rha-(1→2)-[β-D-Qui-(1→4)]-β-D-Fuc} ester(1−)]: CHEBI:234165; formula C75H117O40, charge -1; SMILES C[C@@H]1O[C@@H](O[C@H]2[C@H](OC(=O)[C@]34CCC(C)(C)C[C@H]3C3=CC[C@@H]5[C@@]6(C)CC[C@H](O[C@@H]7O[C@H](C(=O)[O-])[C@@H](O)[C@H](O[C@@H]8OC[C@@H](O)[C@H](O)[C@H]8O)[C@H]7O[C@@H]7O[C@H](CO)[C@H](O)[C@H](O)[C@H]7O)[C@@](C)(C=O)[C@@H]6CC[C@@]5(C)[C@]3(C)C[C@H]4O)O[C@H](C)[C@H](O[C@@H]3O[C@H](C)[C@@H](O)[C@H](O)[C@H]3O)[C@@H]2O)[C@H](O)[C@H](O)[C@H]1O[C@@H]1OC[C@@H](O)[C@H](O[C@@H]2OC[C@@H](O)[C@H](O)[C@H]2O)[C@H]1O
- acetyl-CoA [acetyl-CoA(4−)]: CHEBI:57288; formula C23H34N7O17P3S, charge -4; SMILES CC(=O)SCCNC(=O)CCNC(=O)[C@H](O)C(C)(C)COP(=O)([O-])OP(=O)([O-])OC[C@H]1O[C@@H](n2cnc3c(N)ncnc32)[C@H](O)[C@@H]1OP(=O)([O-])[O-]
Right side:
- saponarioside B [saponarioside B(1−)]: CHEBI:234162; formula C77H119O41, charge -1; SMILES CC(=O)O[C@H]1[C@H](O)[C@@H](O)[C@H](O[C@@H]2[C@H](O)[C@@H](O[C@@H]3O[C@@H](C)[C@H](O[C@@H]4OC[C@@H](O)[C@H](O[C@@H]5OC[C@@H](O)[C@H](O)[C@H]5O)[C@H]4O)[C@@H](O)[C@H]3O)[C@H](OC(=O)[C@]34CCC(C)(C)C[C@H]3C3=CC[C@@H]5[C@@]6(C)CC[C@H](O[C@@H]7O[C@H](C(=O)[O-])[C@@H](O)[C@H](O[C@@H]8OC[C@@H](O)[C@H](O)[C@H]8O)[C@H]7O[C@@H]7O[C@H](CO)[C@H](O)[C@H](O)[C@H]7O)[C@@](C)(C=O)[C@@H]6CC[C@@]5(C)[C@]3(C)C[C@H]4O)O[C@@H]2C)O[C@@H]1C
- CoA [coenzyme A(4−)]: CHEBI:57287; formula C21H32N7O16P3S, charge -4; SMILES CC(C)(COP(=O)([O-])OP(=O)([O-])OC[C@H]1O[C@@H](n2cnc3c(N)ncnc32)[C@H](O)[C@@H]1OP(=O)([O-])[O-])[C@@H](O)C(=O)NCCC(=O)NCCS
Reaction SMILES (left to right): [H][C@]12CC=C3[C@]4([H])CC(C)(C)CC[C@]4(C(=O)O[C@@H]4O[C@H](C)[C@H](O[C@@H]5O[C@H](C)[C@@H](O)[C@H](O)[C@H]5O)[C@H](O)[C@H]4O[C@@H]4O[C@@H](C)[C@H](O[C@@H]5OC[C@@H](O)[C@H](O[C@@H]6OC[C@@H](O)[C@H](O)[C@H]6O)[C@H]5O)[C@@H](O)[C@H]4O)[C@H](O)C[C@@]3(C)[C@]1(C)CC[C@]1([H])[C@]2(C)CC[C@H](O[C@@H]2O[C@H](C(=O)[O-])[C@@H](O)[C@H](O[C@@H]3OC[C@@H](O)[C@H](O)[C@H]3O)[C@H]2O[C@@H]2O[C@H](CO)[C@H](O)[C@H](O)[C@H]2O)[C@@]1(C)C=O.CC(=O)SCCNC(=O)CCNC(=O)[C@H](O)C(C)(C)COP(=O)([O-])OP(=O)([O-])OC[C@H]1O[C@@H](N2C=NC3=C2N=CN=C3N)[C@H](O)[C@@H]1OP(=O)([O-])[O-]>>[H][C@]12CC=C3[C@]4([H])CC(C)(C)CC[C@]4(C(=O)O[C@@H]4O[C@H](C)[C@H](O[C@@H]5O[C@H](C)[C@@H](OC(C)=O)[C@H](O)[C@H]5O)[C@H](O)[C@H]4O[C@@H]4O[C@@H](C)[C@H](O[C@@H]5OC[C@@H](O)[C@H](O[C@@H]6OC[C@@H](O)[C@H](O)[C@H]6O)[C@H]5O)[C@@H](O)[C@H]4O)[C@H](O)C[C@@]3(C)[C@]1(C)CC[C@]1([H])[C@]2(C)CC[C@H](O[C@@H]2O[C@H](C(=O)[O-])[C@@H](O)[C@H](O[C@@H]3OC[C@@H](O)[C@H](O)[C@H]3O)[C@H]2O[C@@H]2O[C@H](CO)[C@H](O)[C@H](O)[C@H]2O)[C@@]1(C)C=O.CC(C)(COP(=O)([O-])OP(=O)([O-])OC[C@H]1O[C@@H](N2C=NC3=C2N=CN=C3N)[C@H](O)[C@@H]1OP(=O)([O-])[O-])[C@@H](O)C(=O)NCCC(=O)NCCS
Status: approved, chemically balanced.

Enzymes curated in Swiss-Prot (1 proteins, 1 organisms):
- Saponaria officinalis (Common soapwort) (Lychnis saponaria): BAHD1, BAHD acyltransferase 1 (A0AAW1LG41; physiological direction left-to-right; experimental; PMID:39043959)

Literature: PMID:39043959

These participants make up RHEA:85067: 3-O-{beta-D-Xyl-(1->3)-[beta-D-Gal-(1->2)]-beta-D-GlcA}-quillaic acid {beta-D-Xyl-(1->3)-beta-D-Xyl-(1->4)-alpha-L-Rha-(1->2)-[beta-D-Qui-(1->4)]-beta-D-Fuc} ester + acetyl-CoA = saponarioside B + CoA
